MNXR103997: Fatty acid 9-cis-retinol exchange

Reaction: Fatty acid 9-cis-retinol (MNXM146565) [side 1] = Fatty acid 9-cis-retinol (MNXM146565) [side 2]
Mass and charge balanced. Transport between compartments.
Compounds:
- Fatty acid 9-cis-retinol (MNXM146565; biggM:9_cis_retfa)

The same reaction in each source database:
- BiGG EX_9_cis_retfa_e (Fatty acid 9-cis-retinol exchange): Fatty acid 9-cis-retinol [model boundary] = Fatty acid 9-cis-retinol [extracellular]
- BiGG RETFAt1 (Fatty acid retinol efflux (9-cis)): Fatty acid 9-cis-retinol [extracellular] = Fatty acid 9-cis-retinol [cytosol]
- BiGG SK_9_cis_retfa_c (Sink 9 cis retfa): Fatty acid 9-cis-retinol [model boundary] = Fatty acid 9-cis-retinol [cytosol]
